WNT/FLT3
Organism: Homo sapiens
SIGNOR pathway: SIGNOR-WNT/FLT3

Causal relations, from stimulus to outcome:
- DKK1 (Dickkopf-related protein 1) [extracellular] down-regulates LRP6 [receptor] by binding.
  Evidence (PMID 11448771; Homo sapiens): We report that dkk-1 is a high-affinity ligand for lrp6 and inhibits wnt signaling by preventing fz-lrp6 complex formation induced by wnt. Dkk1 has been shown to inhibit wnt by binding to and antagonizing lrp5/6.
- SFRP1 (Secreted frizzled-related protein 1) [extracellular] down-regulates Wnt (protein family) [extracellular] by binding.
  Evidence (PMID 10347172; Homo sapiens, T-lymphocyte): Frp inhibits wnt signaling through interactions with wnt and/or formation of nonfunctional complexes with the frizzled receptor. here we demonstrate that frza, a sfrp that is highly expressed in vascular endothelium and a variety of epithelium, specifically binds to wnt-1 protein, but not wnt-5a protein, and modulates wnt-1 signaling.
- Wnt (protein family: WNT10B, WNT7A, WNT9A, WNT9B, WNT11, WNT1, WNT2, WNT5A, WNT3, WNT3A, WNT4, WNT7B, WNT2B, WNT8B, WNT10A, WNT8A, WNT5B, WNT16, WNT6) [extracellular] up-regulates the activity of LRP6 [receptor] by binding.
  Evidence (PMID 15578921; Homo sapiens): Wnt proteins bind to the frizzled receptors and lrp5/6 co-receptors, and through stabilizing the critical mediator betBeta-catenin, initiate a complex signaling cascade that plays an important role in regulating cell proliferation and differentiation.
- Wnt (protein family) [extracellular] up-regulates the activity of Frizzled (protein family) [receptor] by binding.
  Evidence (PMID 23290138; Homo sapiens): Wnt proteins bind to the frizzled receptors and lrp5/6 co-receptors, and through stabilizing the critical mediator betBeta-catenin, initiate a complex signaling cascade that plays an important role in regulating cell proliferation and differentiation.
- FLT3 (Receptor-type tyrosine-protein kinase FLT3) [receptor] up-regulates the activity of PI3K (complex) (indirect).
  Evidence (PMID 23246379; Mus musculus, BA/F3 cell): Grb10 transduces signal from FLT3 by direct interaction with p85 and Ba/F3-FLT3-ITD cells expressing Grb10 exhibits higher STAT5 activation. These results suggest that Grb10 binds to both normal and oncogenic FLT3 and induces PI3K-Akt and STAT5 signaling pathways resulting in an enhanced proliferation, survival and colony formation of hematopoietic cells.
- FLT3 [receptor] up-regulates the activity of ERK1/2 (protein family) (indirect).
  Evidence (PMID 14981546; Mus musculus): These data confirm previous findings that FLT3 receptors with ITD mutations efficiently trigger the activation of ERK, STAT5 and Akt in the absence of FL stimulation.
- CSNK1A1 (Casein kinase I isoform alpha) down-regulates CTNNB1 by phosphorylation at Ser45 (GATTTAPsLSGKGNP).
  Evidence (PMID 20419129; Homo sapiens): Specifically, ck1_ phosphorylates _-catenin at s45, which primes this n-terminal region for subsequent phosphorylations by gsk3 at t41, s37 and s33 [7]. These latter two phosphorylations are recognized by the e3-ligase component, _-trcp, for ultimate ubiquitylation and destruction by the proteosome
- LRP6 (Low-density lipoprotein receptor-related protein 6) [receptor] up-regulates the activity of DVL1 by binding.
  Evidence (PMID 23209147; Homo sapiens): The Wnt–FZD–LRP5/6 trimeric complex recruits Dishevelled (DVL) and Axin through the intracellular domains of FZD and LRP5/6, resulting in inhibition of β-catenin phosphorylation and thus ensuing β-catenin stabilization.
- Frizzled (protein family: FZD9, FZD6, FZD7, FZD5, FZD2, FZD8, FZD3, FZD4, FZD10, FZD1) [receptor] up-regulates the activity of DVL1 by binding.
  Evidence (PMID 22944199; Homo sapiens): When canonical wnts bind to their respective fzd receptors, heterotrimeric g-proteins and dsh get activated and lead to the recruitment of axin to the fzd co-receptor lrp.
- Frizzled (protein family) [receptor] up-regulates the activity of GNAS by binding.
  Evidence (PMID 22944199; Homo sapiens, muscle, skeletal muscle): Wnt7a binding to fzd7 activates pi3k through a g protein alpha s- dependent mechanism.
- CTNNB1 (Catenin beta-1) up-regulates the activity of LEF1 [nuclear factor] by binding.
  Evidence (PMID 21078818; Homo sapiens): Phosphorylated lrp5/6 leads to inhibition of the so-called beta-catenin destruction complex (which includes axin, gsk3, dvl, ck1, and the tumor suppressor adenomatous polyposis coli), resulting in the stabilization and translocation of beta-catenin in the nucleus, where it activates target genes through binding to tcf/lef transcription factors.
  Evidence (PMID 23151663; Homo sapiens): Upon wnt activation, cytoplasmic beta-catenin is stabilized and enters the nucleus, where it associates with transcription factors, notably tcf (t cell factor) and lef (lymphoid enhancer-binding factor), to regulate the transcription of target genes. Thus beta-catenin regulates gene expression by direct interaction with transcription factors such as lef-1, providing a molecular mechanism for the transmission of signals, from cell-adhesion components or wnt protein to the nucleus.
  Evidence (PMID 15735151; Homo sapiens, T-lymphocyte): Activated dvl binds and inhibits the phosphorylation of beta catenin by gsk3beta/alfa, blocking beta catenin degradation), so that beta catenin accumulates and translocates to the nucleus, where it interacts with the t cell specific factor (tcf)/lymphoid enhancer binding factor 1 (lef-1) transcription factor and induces the transcription of target genes such as c-jun, c-myc, and cyclin d1
- CTNNB1 up-regulates the activity of TCF4 [nuclear factor] by binding.
  Evidence (PMID 11713476; Homo sapiens, HEK-293 cell): beta-catenin interacts with the TCF/Lef family transcription factors.
- CTNNB1 increases the expression of MYC [nuclear factor] by transcriptional regulation (indirect).
  Evidence (PMID 16510874; Homo sapiens): Beta-cat promotes h3k4 trimethylation at the c-myc gene in vivo. H3k4 trimethylation in vivo requires prior ubiquitination of h2b, and we find that ubiquitin is necessary for transcription initiation on chromatin but not nonchromatin templates in vitro.Chromatin Immunoprecipitation experiments reveal that beta-cat recruits pygopus, bcl-9/legless, and mll/set1-type complexes to the c-myc enhancertogether with the negative wnt regulators, apc, and betatrcp.
- PI3K (complex: PIK3R1, PIK3CA) up-regulates the activity of AKT (protein family) (indirect).
  Evidence (PMID 12167717; Homo sapiens): PKB induction requires phosphorylation of two critical residues, threonine 308 in the activation loop and serine 473 near the carboxyl terminus. Membrane localization of PKB was found to be a primary determinant of serine 473 phosphorylation. PI3K activity was equally important for promoting phosphorylation of serine 473,
  Evidence (PMID 19573809; Homo sapiens, breast cancer cell): However, here we show through phosphoprotein profiling and functional genomic studies that many PIK3CA mutant cancer cell lines and human breast tumors exhibit only minimal AKT activation and a diminished reliance on AKT for anchorage-independent growth
- ERK1/2 (protein family: MAPK3, MAPK1) down-regulates the activity of GSK3B by phosphorylation at Ser9 (SGRPRTTsFAESCKP).
  Evidence (PMID 28646232; Mus musculus, MEF cell): We demonstrate that insulin-mediated activation of ERK1/2 results in phosphorylation of GSK3β at S9 independently of Akt/mTORC1 activity in Tsc2 null mouse embryonic fibroblasts. In addition, we show that inhibition of ERK1/2 rescues GSK3β activity and restores protein synthesis in Tsc2 −/− MEFs to normal levels
- DVL1 (Segment polarity protein dishevelled homolog DVL-1) down-regulates the activity of GSK3B by binding; target in GSK3B/Axin/APC.
  Evidence (PMID 20837657; Homo sapiens): In canonical wnt signaling, dsh phosphorylation inhibits the apcaxingsk3 complex, leading to beta-catenin stabilization.
- DVL1 up-regulates the activity of RAC1 (indirect).
  Evidence (PMID 23151663; Homo sapiens): In pcp , dvl binds to proteins such as pkc, atypical pkc (apkc), dvl associated activator of morphogenesis 1 (daam1), dvl-associating protein with a high frequency of leu residues (daple) and partitioning defective 6 (par6), which are important for the regulation of small gtpases such as rho and rac and, consequently, the cytoskeleton and cell polarity58.
- DVL1 up-regulates the activity of RAC1 by binding.
  Evidence (PMID 19365405; Homo sapiens): B-catenin-independent wnt signaling can activate rho family gtpases through at least two mechanisms: (1) direct activation of rac1 by dvl;and (2) activation of rhoa via dvl-associated activator of morphogenesis-1 (daam1), possibly through the weak-similarity guaninenucleotide exchange factor (wgef)1.
- DVL1 up-regulates the activity of DAAM1 by binding.
  Evidence (PMID 19365405; Homo sapiens): B-catenin-independent wnt signaling can activate rho family gtpases through at least two mechanisms: (1) direct activation of rac1 by dvl;and (2) activation of rhoa via dvl-associated activator of morphogenesis-1 (daam1), possibly through the weak-similarity guaninenucleotide exchange factor (wgef)1.
- GSK3B (Glycogen synthase kinase-3 beta) down-regulates the activity of CTNNB1 by phosphorylation at Ser33 (QQQSYLDsGIHSGAT); acting in GSK3B/Axin/APC.
  Evidence (PMID 11955436; Homo sapiens): Wnt regulation of beta-catenin degradation is essential for development and carcinogenesis. beta-catenin degradation is initiated upon amino-terminal serine/threonine phosphorylation, which is believed to be performed by glycogen synthase kinase-3 (GSK-3) in complex with tumor suppressor proteins Axin and adnomatous polyposis coli (APC).
  Evidence (PMID 23151663; Homo sapiens): Beta-catenin phosphorylation in vivo is sequentially carried out by two distinct kinases, ckialfa and gsk-3. Ckialfa phosphorylation of s45 proceeds and is required for subsequent gsk-3 phosphorylation of t41, s37, and s33 one key substrate of gsk3 is the transcriptional co-activator beta catenin, whichis inactivated by gsk3 mediated phosphorylation and targeted for proteasomal degradation in unstimulated cells.
- GNAS (Guanine nucleotide-binding protein G(s) subunit alpha isoforms short) up-regulates the activity of ADCY1 by binding.
  Evidence (PMID 17652154; Homo sapiens): Because adenylyl cyclases are directly activated by G(s)alpha and the carboxyl termini of the various Galpha proteins determine their receptor coupling specificity, we proposed a set of chimeric G(s)alpha where the COOH-terminal five amino acids are replaced by those of other Galpha proteins and used these to dissect the potential Galpha linked to a given GPCR
- AKT (protein family: AKT1, AKT2, AKT3) down-regulates the activity of GSK3B by phosphorylation at Ser9 (SGRPRTTsFAESCKP).
  Evidence (PMID 9373175; Homo sapiens, HEK-293 cell): Evidence that the inhibition of glycogen synthase kinase-3_ by IGF-1 is mediated by PDK1/PKB-induced phosphorylation of Ser-9
  Evidence (PMID 23552696; Homo sapiens): Active AKT, a common mediator of cell survival signals induced by radiation through multiple intracellular signaling pathways,11, 12 suppresses apoptosis. AKT positively regulates cyclin D1 expression through inactivation of glycogen synthase kinase 3_ (GSK3_). The AKT-mediated phosphorylation of glycogen synthase kinase 3_ on serine9 decreases its kinase activity for Thr286 of cyclin D1, which inhibits the nuclear export and the cytoplasmic proteasomal degradation of cyclin D1
- AKT (protein family) up-regulates the activity of mTORC1 (complex) by phosphorylation.
  Evidence (PMID 19593385; Mus musculus, 3T3-L1 cell): In examining the requirements for different Akt-mediated phosphorylation sites on TSC2, we find that only TSC2 mutants lacking all five previously identified Akt sites fully block insulin-stimulated mTORC1 signaling in reconstituted Tsc2 null cells, and this mutant also inhibits adipogenesis
  Evidence (PMID 20138985; Homo sapiens, muscle, skeletal muscle, myotube): Pras40 is an insulin-regulated inhibitor of the mtorc1 protein kinase. Insulin stimulates akt/pkb-mediated phosphorylation of pras40, which prevents its inhibition of mtorc1 in cells and in vitro. Phosphorylation of pras40 on thr246 by pkb/akt facilitates efficient phosphorylation of ser183 by mtorc1.
- AKT (protein family) down-regulates the activity of FOXO1 [nuclear factor] by phosphorylation at Ser256 (SPRRRAAsMDNNSKF).
  Evidence (PMID 10377430; in vitro, CV-1 cell): Here we show that the activation of phosphatidylinositol 3 (PI3) kinase by extracellular growth factors induces phosphorylation, nuclear export, and transcriptional inactivation of FKHR1, a member of the FKHR subclass of the forkhead family of transcription factors. Protein kinase B (PKB)/Akt, a key mediator of PI3 kinase signal transduction, phosphorylated recombinant FKHR1 in vitro at threonine-24 and serine-253. Mutants FKHR1(T24A), FKHR1(S253A), and FKHR1(T24A/S253A) were resistant to both PKB/Akt-mediated phosphorylation and PI3 kinase-stimulated nuclear export. These results indicate that phosphorylation by PKB/Akt negatively regulates FKHR1 by promoting export from the nucleus.
- MYC (Myc proto-oncogene protein) [nuclear factor] represses the expression of DKK1 [extracellular] by transcriptional regulation (indirect).
  Evidence (PMID 17485441; Homo sapiens): C-Myc suppresses the Wnt inhibitors DKK1 and SFRP1, and derepression of DKK1 or SFRP1 reduces Myc-dependent transforming activity
- MYC [nuclear factor] represses the expression of SFRP1 [extracellular] by transcriptional regulation (indirect).
  Evidence (PMID 17485441; Homo sapiens, IMEC cell, mammary epithelial cell): c-Myc suppresses the Wnt inhibitors DKK1 and SFRP1, and derepression of DKK1 or SFRP1 reduces Myc-dependent transforming activity
- MYC [nuclear factor] up-regulates Proliferation (phenotype) (indirect).
  Evidence (PMID 9552384; Homo sapiens): C-myc has emerged as one of the central regulators of mammalian cell proliferation.
- TCF4 (Transcription factor 4) [nuclear factor] increases the expression of MYC [nuclear factor] by transcriptional regulation.
  Evidence (PMID 18852287; Homo sapiens): Association of c-Jun, β-catenin, and TCF4 specifically with the downstream enhancer underlies mitogen stimulation of c-Myc transcription.
- LEF1 (Lymphoid enhancer-binding factor 1) [nuclear factor] increases the expression of MYC [nuclear factor] by transcriptional regulation (indirect).
  Evidence (PMID 19653274; Homo sapiens): Expression of Lef-1 FL, but not the newly identified Lef-1 Deltaexon VI, induced the expression of the cell cycle regulating proteins c-myc and cyclin D1 in cooperation with beta-catenin and it enhanced cell proliferation
- LEF1 [nuclear factor] up-regulates Proliferation (phenotype) (indirect).
  Evidence (PMID 17081971; Homo sapiens): The interaction of beta-catenin with the N terminus of tcf/lef transiently converts it into an activator, translating the Wnt signal into the transient transcription of Tcf target genes. The Wnt pathway has distinct transcriptional outputs, which are determined by the identity of the responding cell, and range from cell proliferation and survival to the terminal differentiation of postmitotic cells.
- RAC1 (Ras-related C3 botulinum toxin substrate 1) up-regulates the activity of MAPK8 by binding.
  Evidence (PMID 22252525; Homo sapiens): The mechanism by which pak1 induced cancer growth might involve activation of jnk in the non-canonical wnt pathway, frizzled uses galfaq or galfai and gbetagamma dimers to activate phospholipase c (plc), resulting in protein kinase c (pkc) activation and calcium mobilization that regulates the transcription factor nfat, and frizzled also signals through the small gtpases rho and rac to c-jun n-terminal kinase (jnk), which activates the ap1 transcription factor.
- ADCY1 (Adenylate cyclase type 1) up-regulates the activity of PRKACA (indirect).
  Evidence (PMID 27065076; Homo sapiens): Adenylate cyclases (AC) produce cAMP from adenosin-tri-phosphate (ATP). High levels of cytosolic cAMP lead to activation of protein kinase A (PKA)
- DAAM1 (Disheveled-associated activator of morphogenesis 1) up-regulates the activity of RAC1 (indirect).
  Evidence (PMID 23151663; Homo sapiens): In pcp, dvl binds to proteins such as pkc, atypical pkc (apkc), dvl?associated Activator of morphogenesis 1 (daam1), dvl-associating protein with a high frequency of leu residues (daple) and partitioning defective 6 (par6), which are important for the regulation of small gtpases such as rho and rac and, consequently, the cytoskeleton and cell polarity58.
- DAAM1 up-regulates the activity of RHOA by binding.
  Evidence (PMID 19365405; Homo sapiens): B-catenin-independent wnt signaling can activate rho family gtpases through at least two mechanisms: (1) direct activation of rac1 by dvl;and (2) activation of rhoa via dvl-associated activator of morphogenesis-1 (daam1), possibly through the weak-similarity guaninenucleotide exchange factor (wgef)1.
- mTORC1 (complex: MTOR, RPTOR, DEPTOR, AKT1S1, MLST8) up-regulates Proliferation (phenotype) (indirect).
  Evidence (PMID 20508131; Homo sapiens, HEK-293 cell): The mammalian target of rapamycin complex 1 (mTORC1) integrates mitogen and nutrient signals to control cell proliferation and cell size.
- FOXO1 (Forkhead box protein O1) [nuclear factor] down-regulates the activity of TCF4 [nuclear factor] by binding.
  Evidence (PMID 18250171; Homo sapiens, colonic cancer cell line): Here we show that the beta-catenin binding to FOXO serves a dual effect. beta-catenin, through binding, enhances FOXO transcriptional activity. In addition, FOXO competes with TCF for interaction with beta-catenin, thereby inhibiting TCF transcriptional activity.
- PRKACA (cAMP-dependent protein kinase catalytic subunit alpha) up-regulates the activity of CTNNB1 by phosphorylation at Ser552 (QDTQRRTsMGGTQQQ), Ser675 (QDYKKRLsVELTSSL).
  Evidence (PMID 16476742; Homo sapiens): In the present study, we have shown that (i) beta-catenin can be phosphorylated by protein kinase a (pka) in vitro and in intact cells at two novel sites, ser-552 and ser-675;(ii) phosphorylation by pka promotes the transcriptional activity (tcf/lef transactivation) of beta-catenin
- PRKACA down-regulates the activity of RHOA by phosphorylation at Ser188 (ARRGKKKsGCLVL).
  Evidence (PMID 12654918; Mus musculus): PKA phosphorylates RhoA on Ser188. the addition of a negative charge to Ser188 is sufficient to diminish both RhoA activation and activity within the context of a cell.
- MAPK8 (Mitogen-activated protein kinase 8) up-regulates LRP6 [receptor] by phosphorylation.
  Evidence (PMID 20974802; Homo sapiens, HEK-293 cell): We show that several proline-directed mitogen-activated protein kinases (mapks), such as p38, erk1/2, and jnk1 are sufficient and required for the phosphorylation of ppps/tp motifs of lrp6. External stimuli, which control the activity of mapks, such as phorbol esters and fibroblast growth factor 2 (fgf2) control the choice of the lrp6-ppps/tp kinase and regulate the amplitude of lrp6 phosphorylation and wnt/beta-catenin-dependent transcription.
- MAPK8 up-regulates the activity of MYC [nuclear factor] by phosphorylation at Ser71 (SRRSGLCsPSYVAVT), Ser62 (LLPTPPLsPSRRSGL).
  Evidence (PMID 10551811; Homo sapiens, HEK-293 cell, HeLa cell): The jnk pathway is selectively involved in the c-myc-mediated apoptosis and that the apoptotic function of c-myc is directly regulated by jnk pathway through phosphorylation at ser-62 and ser-71.
- MAPK8 up-regulates the activity of JUN [nuclear factor] by phosphorylation at Ser73 (VGLLKLAsPELERLI), Ser63 (KNSDLLTsPDVGLLK).
  Evidence (PMID 8137421; Chlorocebus aethiops, COS-7 cell): JNK1 binds to the c-Jun transactivation domain and phosphorylates it on Ser-63 and Ser-73. The effect on AP-1 transcriptional activity results, in part, from enhanced phosphorylation of the c-Jun NH2-terminal activation domain.
  Evidence (PMID 8137421; Chlorocebus aethiops, COS cell): The jnk-mediated phosphorylation of both ser63 and ser73 within the transactivation domain of c-jun potentiates its transcriptional activity.
- RHOA (Transforming protein RhoA) up-regulates the activity of ROCK1 by binding.
  Evidence (PMID 25010901; Homo sapiens): Rho-associated coiled-coil containing kinases (ROCK) were originally identified as effectors of the RhoA small GTPase
- ROCK1 (Rho-associated protein kinase 1) up-regulates the activity of MAPK8 by phosphorylation.
  Evidence (PMID 15068801; Homo sapiens): Instead, we found that rock activates jnk, which then phosphorylates c-jun and atf2 when bound to the c-jun promoter.
- JUN (Transcription factor Jun) [nuclear factor] up-regulates Proliferation (phenotype) (indirect).
  Evidence (PMID 9878062; Homo sapiens): Functional data suggest that c-Jun is not merely a target for activation by many of the extracellular stimuli, but that it plays a role in mediating the cellular response. In the case of growth control, three lines of evidence suggest that the transcription factor AP-1, which is composed of Fos–Jun and Jun–Jun dimers, mediates cell proliferation in response to external growth signals in the form of peptide growth factors.

Genes: ADCY1, AKT1, AKT1S1, AKT2, AKT3, CSNK1A1, CTNNB1, DAAM1, DEPTOR, DKK1, DVL1, FLT3, FOXO1, FZD1, FZD10, FZD2, FZD3, FZD4, FZD5, FZD6, FZD7, FZD8, FZD9, GNAS, GSK3B, JUN, LEF1, LRP6, MAPK1, MAPK3, MAPK8, MLST8, MTOR, MYC, PIK3CA, PIK3R1, PRKACA, RAC1, RHOA, ROCK1, RPTOR, SFRP1, TCF4, WNT1, WNT10A, WNT10B, WNT11, WNT16, WNT2, WNT2B, WNT3, WNT3A, WNT4, WNT5A, WNT5B, WNT6, WNT7A, WNT7B, WNT8A, WNT8B, WNT9A, WNT9B